# T-box(Val) regulon

Organism: Staphylococcus carnosus subsp. carnosus TM300
Source: RegPrecise 3
Regulator type: RNA regulatory element
Size: 1 genes in 1 operons
Method: comparative genomics reconstruction; positions are relative to the first gene's start codon

Regulated operons:
Operon valS
  Element: GTGAATAATAGAAAT... at -253 (score 108.8)
  valS (Sca_1269): Valyl-tRNA synthetase (EC 6.1.1.9)

Biological process: Amino acid metabolism
Effector: Val-tRNA
Regulator family: RF00230
Regulog: T-box(Val) - Staphylococcaceae
